Causal activity model. Organism: Mus musculus.

1. peptidase activity, enabled by Klk8 [PMID 28267150]
   input: Nrg1 [PMID 28267150]
   is causally upstream of, positive effect (+) step 2 (Nrg1 receptor ligand activity) [PMID 28267150]

2. receptor ligand activity, enabled by Nrg1 [PMID 16446434, PMID 28822966]
   occurs in: extracellular region [PMID 28822966]
   part of: ERBB4 signaling pathway [PMID 16446434, PMID 28822966]
   directly positively regulates (+) step 3 (Erbb4 neuregulin receptor activity) [PMID 16446434, PMID 28822966]

3. neuregulin receptor activity, enabled by Erbb4 [PMID 28822966]
   occurs in: plasma membrane [PMID 28267150]
   part of: ERBB4 signaling pathway [PMID 28822966]

Gene products: Erbb4, Klk8, Nrg1

Model: ERBB4 signaling pathway 2 (Mouse)
Sourced from: R-HSA-1236394